# Fibroblast growth factor receptor
Organism: Homo sapiens
Source: UniProt family, subfamily

Members (4):
1. FGFR1, FGFR2, FGFR3, FGFR4